Drug group: Fibrinogen receptor antagonist
KEGG drug group DG01811

Class
- Blood modifier agent

Members
- D02778  Abciximab (USAN/INN); Abciximab (genetical recombination) (JAN)
- D06888  Eptifibatide (INN)  <US>
- Tirofiban
- D08607  Tirofiban (INN)
- D01029  Tirofiban hydrochloride (USAN)  <US>
- Lamifiban
- D04659  Lamifiban (USAN/INN)
- D04660  Lamifiban hydrochloride (USAN)
- D03971  Elarofiban (USAN)
- D04785  Lotrafiban hydrochloride (USAN)
- D05267  Orbofiban acetate (USAN)
- D05772  Roxifiban acetate (USAN)
- D05834  Sibrafiban (USAN/INN)
- D06335  Xemilofiban hydrochloride (USAN)
